MNXR198129: 2-hydroxymuconate tautomerase

Reaction: (Z)-5-oxohex-2-enedioate = (2E,4Z)-2-hydroxyhexa-2,4-dienedioate
Mass and charge balanced.
EC numbers: 5.3.2.6 (2-hydroxymuconate tautomerase)

The same reaction in each source database:
- KEGG R03966: 2-Hydroxymuconate <=> gamma-Oxalocrotonate
- Rhea 32211: (Z)-5-oxohex-2-enedioate = (2E,4Z)-2-hydroxyhexa-2,4-dienedioate
- SABIO-RK 3703: 2-Hydroxymuconate = (Z)-5-Oxohex-2-enedioate
